Organism: Vibrio cholerae serotype O1 (strain M66-2)

Member: 3-hydroxydecanoyl-[acyl-carrier-protein] dehydratase, gene fabA (VCM66_1426), UniProt C3LMG6, EC 4.2.1.59, 5.3.3.14
  a (3R)-hydroxyacyl-[ACP] = a (2E)-enoyl-[ACP] + H2O [RHEA:13097]
  (3R)-hydroxydecanoyl-[ACP] = (2E)-decenoyl-[ACP] + H2O [RHEA:41860]
  (2E)-decenoyl-[ACP] = (3Z)-decenoyl-[ACP] [RHEA:23568]
  Location: Cytoplasm
  Function: Necessary for the introduction of cis unsaturation into fatty acids. Catalyzes the dehydration of (3R)-3-hydroxydecanoyl-ACP to E-(2)-decenoyl-ACP and then its isomerization to Z-(3)-decenoyl-ACP. Can catalyze the dehydratase reaction for beta-hydroxyacyl-ACPs with saturated chain lengths up to 16:0, being most active on intermediate chain length.
  Evidence for the pathway: by sequence model

Pathway: fatty acid biosynthesis (lipid metabolism) in Vibrio cholerae serotype O1 (strain M66-2).
